L-valine biosynthesis in Pseudomonas fluorescens (strain Pf0-1)

Class: Amino-acid biosynthesis

Sub-pathway: L-valine from pyruvate
Step 2 of 4: Ketol-acid reductoisomerase (NADP(+)), gene ilvC (Pfl01_4786), UniProt Q3K6T1, EC 1.1.1.86
  (2R)-2,3-dihydroxy-3-methylbutanoate + NADP(+) = (2S)-2-acetolactate + NADPH + H(+) [RHEA:22068]
  (2R,3R)-2,3-dihydroxy-3-methylpentanoate + NADP(+) = (S)-2-ethyl-2-hydroxy-3-oxobutanoate + NADPH + H(+) [RHEA:13493]
  Cofactors: Mg(2+)
  Function: Involved in the biosynthesis of branched-chain amino acids (BCAA). Catalyzes an alkyl-migration followed by a ketol-acid reduction of (S)-2-acetolactate (S2AL) to yield (R)-2,3-dihydroxy-isovalerate. In the isomerase reaction, S2AL is rearranged via a Mg-dependent methyl migration to produce 3-hydroxy-3-methyl-2-ketobutyrate (HMKB). In the reductase reaction, this 2-ketoacid undergoes a metal-dependent reduction by NADPH to yield (R)-2,3-dihydroxy-isovalerate.
  Evidence for the pathway: by sequence model
Step 3 of 4: Dihydroxy-acid dehydratase, gene ilvD (Pfl01_5358), UniProt Q3K559, EC 4.2.1.9
  (2R)-2,3-dihydroxy-3-methylbutanoate => 3-methyl-2-oxobutanoate + H2O [RHEA:24809]
  (2R,3R)-2,3-dihydroxy-3-methylpentanoate => (S)-3-methyl-2-oxopentanoate + H2O [RHEA:27694]
  Cofactors: [2Fe-2S] cluster, Mg(2+)
  Evidence for the pathway: by sequence model
